MNXR187014: reaction in the MetaNetX namespace

Reaction: formaldehyde + Flavin + (+)-6a-hydroxymaackiain + H2O = Reduced flavin + O2 + (+)-pisatin
Not balanced or not checked.

The same reaction in each source database:
- ModelSEED rxn46685: O2 + Pisatin + Reduced flavin = H2O + Formaldehyde + H+ + Flavin + (+)-6a-Hydroxymaackiain
